MNXR173969: (3Z)-phycocyanobilin:ferredoxin oxidoreductase

Reaction: biliverdin IXalpha + Reduced-ferredoxins = Oxidized-ferredoxins + (3Z)-Phycocyanobilin
Not balanced or not checked.
Compounds:
- biliverdin IXalpha (MNXM416; chebi:57991), C33H32N4O6, charge -2, SMILES C=CC1=C(C)/C(=C/C2=N/C(=C\C3=C(CCC(=O)[O-])C(C)=C(/C=C4\NC(=O)C(C)=C4C=C)N3)C(CCC(=O)[O-])=C2C)NC1=O
- Reduced-ferredoxins (MNXM681091; seedM:cpd28082), Fe2S2*8, charge 5, SMILES [*][*][Fe+2]1([*][*])S[Fe+3]([*][*])([*][*])S1
- Oxidized-ferredoxins (MNXM588581; seedM:cpd27757), Fe2S2*8, charge 6, SMILES [*][*][Fe+3]1([*][*])S[Fe+3]([*][*])([*][*])S1
- (3Z)-Phycocyanobilin (MNXM733826; keggC:C05786), C33H38N4O6, charge 0, SMILES C/C=C1C(=C\C2=C(C)C(CCC(=O)O)=C(/C=C3\N=C(/C=C4\NC(=O)C(CC)=C4C)C(C)=C3CCC(=O)O)N2)\NC(=O)[C@@H]\1C
EC numbers: 1.3.7.5 (phycocyanobilin:ferredoxin oxidoreductase)

The same reaction in each source database:
- ModelSEED rxn17230 ((3Z)-phycocyanobilin:ferredoxin oxidoreductase; 1.3.7.5-RXN.c; phycocyanobilin:ferredoxin oxidoreductase): (3Z)-Phycocyanobilin + Oxidized-ferredoxins = 4 H+ + Biliverdin + Reduced-ferredoxins
